Bajzer2008 - Modeling of cancer virotherapy with recombinant measles viruses (BioModels BIOMD0000000771)

Publication: PMID 18316099
Annotated as: NCIT:C62713

This model describes the interactions between tumor cells and virus particles, with particular reference to virus-induced syncytium formation and ultimately death of tumor cells. Dynamics of infected cells, and production of new virus particules by infected cells, is also included.

Compartments: compartment (size 1) NCIT:C94498

Species
- y_Tumor_Cell: initial 126.237; CL:0001063
- v_Virus: initial 2; NCIT:C717
- x_Infected_Cell: initial 0; BTO:0000152

Reactions
1. Tumor_Growth: (nothing) => y_Tumor_Cell
   modifiers: y_Tumor_Cell, x_Infected_Cell (lowers the rate)
   rate = compartment * Function_for_Tumor_Growth(r, y_Tumor_Cell, x_Infected_Cell, epsilon, K)
   NCIT:C18081
2. Tumor_Cell_Infection: y_Tumor_Cell + v_Virus => x_Infected_Cell
   rate = compartment * kappa * y_Tumor_Cell * v_Virus
   NCIT:C3439
3. Tumor_Cell_Fusion: y_Tumor_Cell => (nothing)
   modifier: x_Infected_Cell (raises the rate)
   rate = compartment * Function_for_Tumor_Cell_Fusion(rho, x_Infected_Cell, y_Tumor_Cell)
   NCIT:C16401
4. Infected_Cell_Death: x_Infected_Cell => (nothing)
   rate = compartment * delta * x_Infected_Cell
   GO:0008219
5. Virus_Production_Infected_Cell: (nothing) => v_Virus
   modifier: x_Infected_Cell (raises the rate)
   rate = compartment * Function_for_Virus_Production_Infected_Cell(alpha, x_Infected_Cell)
   GO:0019076
6. Virus_Elimination: v_Virus => (nothing)
   rate = compartment * omega * v_Virus

Functions
- Function_for_Tumor_Growth(r, y, x, epsilon, K) = r * y * (1 - (y + x)^epsilon / K^epsilon)
- Function_for_Virus_Production_Infected_Cell(alpha, x) = alpha * x
- Function_for_Tumor_Cell_Fusion(rho, x, y) = rho * x * y

Parameters
r = 0.206213; K = 2139.26; epsilon = 1.64877; kappa = 0.000448; rho = 0.608; delta = 0.309; alpha = 0.001; omega = 0.3